Curated chemical-gene interactions, Comparative Toxicogenomics Database
Organism: Xenopus laevis

Effects on cell and tissue processes:
- the compound results in increased response to oxidative stress, in Oocytes (PMID 17382927)

Compound: tert-Butylhydroperoxide (MeSH D020122)
